YMR051C (SGD:S000004654)
Organism: Saccharomyces cerevisiae S288C
Type: Gene Ontology causal activity model

Annotated activities:
- YMR051C has RNA binding [sequence similarity: PMID 9582191]
- YMR051C acts in retrotransposition [sequence similarity: PMID 9582191]
Other statements:
- YMR051C (located in retrotransposon nucleocapsid) [sequence similarity: PMID 9582191]